Ectonucleoside triphosphate diphosphohydrolase 4 (gene ENTPD4, UniProt Q9Y227, HMDBP00877, locus 8p21.3); also called Lysosomal apyrase-like protein of 70 kDa, NTPDase 4, UDPase, Uridine-diphosphatase

Organism: Homo sapiens
EC: 3.6.1.15, 3.6.1.6, 3.6.1.42
Location: Golgi apparatus membrane; Cytoplasmic vesicle; Multi-pass membrane protein (Potential); Multi-pass membrane protein (Potential); autophagosome membrane
General function: Involved in hydrolase activity
Specific function: Hydrolyzes preferentially nucleoside 5'-diphosphates, nucleoside 5'-triphosphates are hydrolyzed only to a minor extent. The order of activity with different substrates is UDP >> GDP = CDP = TDP, AMP, ADP, ATP and UMP are not substrates. Preferred substrates for isoform 2 are CTP, UDP, CDP, GTP and GDP, while isoform 1 utilizes UTP and TTP.
Domains: GDA1_CD39 (PF01150)

Reactions:
A nucleoside diphosphate + Water = a nucleotide + Phosphate (experimental data)
reaction R00155 (experimental data)
reaction R00328 (experimental data)
reaction R00961 (experimental data)

Associated metabolites:
Calcium; Guanosine triphosphate; Magnesium; ADP; Guanosine diphosphate; CDP; dTDP; Water; Phosphate; Uridine 5'-diphosphate; Uridine 5'-monophosphate; Guanosine monophosphate; IDP; Inosinic acid

Pathways:
Lysosome (map04142); Purine metabolism (map00230); Pyrimidine metabolism (map00240)

Gene Ontology:
Biological process: UDP catabolic process
Cellular component: integral to Golgi membrane; cytoplasmic vesicle; autophagic vacuole membrane
Function: catalytic activity; hydrolase activity
Molecular function: uridine-diphosphatase activity

References:
PMID 15592455, PMID 9205841, PMID 9556635, PMID 10393803, PMID 10858452